Pathway figure: RET activation in endocrine sensitive and resistant tumors
Paper: ER-positive breast cancer cells are poised for RET-mediated endocrine resistance. Sachi Horibata, et al. PLoS One. 2018;13(4):e0194023. PMC5880349, Fig 6
Possible Homo sapiens genes, matched automatically to the figure's text: MAPK3, ESR1, GDNF, RET, MAPK1

Caption: Both endocrine sensitive and resistant breast cancer cells express all components of the RET signaling pathway, but endocrine sensitive breast cancer cells lack GDNF to initiate the resistance pathway. By contrast, endocrine resistant cells secret GNDF, which acts in an autocrine or paracrine fashion to promote endocrine resistance in nearby cells.
